F2rl2
Organism: Mus musculus
Protein name: Proteinase-activated receptor 3

Ligands in cell-cell communication lists:
1. F2 (Prothrombin): listed by Baccin 2020, Cain 2020, CellChatDB v2, CellTalkDB, ConnectomeDB2025, LIANA mouse consensus, NicheNet v1, OmniPath ligrecextra, Skelly 2018, Yuzwa 2016; PARs signalling; secreted signaling; KEGG: mmu04080; inferred from the human pair; stimulation; ecm ligand; curators' verdict: not expressed; PMID 11356985, 12732212
2. Ctsg (Cathepsin G): listed by CellChatDB v2, NicheNet v1, OmniPath ligrecextra; PARs signalling; secreted signaling; KEGG: mmu04080; predicted; stimulation; PMID 11307827
3. Gzma (Granzyme A): listed by CellChatDB v2, LIANA mouse consensus, OmniPath ligrecextra; PARs signalling; secreted signaling; KEGG: mmu04080; stimulation
4. Try4 (Trypsin-4): listed by CellChatDB v2, LIANA mouse consensus, OmniPath ligrecextra; PARs signalling; secreted signaling; KEGG: mmu04080; stimulation
5. Try5 (Trypsin-5): listed by CellChatDB v2, LIANA mouse consensus, OmniPath ligrecextra; PARs signalling; secreted signaling; KEGG: mmu04080; stimulation
6. Plg (Plasminogen): listed by LIANA mouse consensus, OmniPath ligrecextra; stimulation
7. Prss2 (Anionic trypsin-2): listed by CellChatDB v2, LIANA mouse consensus; PARs signalling; secreted signaling; KEGG: mmu04080
8. Try10: listed by CellChatDB v2, LIANA mouse consensus; PARs signalling; secreted signaling; KEGG: mmu04080
9. Agt (Angiotensinogen): listed by NicheNet v1; predicted
10. Anxa1 (Annexin A1): listed by NicheNet v1; predicted
11. App (Amyloid-beta precursor protein): listed by NicheNet v1; predicted
12. Avp (Vasopressin-neurophysin 2-copeptin): listed by NicheNet v1; predicted
13. Cck (Cholecystokinin): listed by NicheNet v1; predicted
14. Cdh5 (Cadherin-5): listed by NicheNet v1; predicted
15. Edn1 (Endothelin-1): listed by NicheNet v1; predicted
16. Edn2 (Endothelin-2): listed by NicheNet v1; predicted
17. Edn3 (Endothelin-3): listed by NicheNet v1; predicted
18. F11r (Junctional adhesion molecule A): listed by NicheNet v1; predicted
19. Gast (Gastrin): listed by NicheNet v1; predicted
20. Gcg (Pro-glucagon): listed by NicheNet v1; predicted
21. Ghrl (Appetite-regulating hormone): listed by NicheNet v1; predicted
22. Gnrh1 (Progonadoliberin-1): listed by NicheNet v1; predicted
23. Grp (Gastrin-releasing peptide): listed by NicheNet v1; predicted
24. Hcrt (Hypocretin neuropeptide precursor): listed by NicheNet v1; predicted
25. Jam2 (Junctional adhesion molecule B): listed by NicheNet v1; predicted
26. Jam3 (Junctional adhesion molecule C): listed by NicheNet v1; predicted
27. Kiss1 (Metastasis-suppressor KiSS-1): listed by NicheNet v1; predicted
28. Kng1 (Kininogen-1): listed by NicheNet v1; predicted
29. Nmb (Neuromedin-B): listed by NicheNet v1; predicted
30. Nms (Neuromedin-S): listed by NicheNet v1; predicted
31. Nmu (Neuromedin-U): listed by NicheNet v1; predicted
32. Npff (Pro-FMRFamide-related neuropeptide FF): listed by NicheNet v1; predicted
33. Nps (Neuropeptide S): listed by NicheNet v1; predicted
34. Nts (Neurotensin/neuromedin N): listed by NicheNet v1; predicted
35. Oxt (Oxytocin-neurophysin 1): listed by NicheNet v1; predicted
36. Pmch (Pro-MCH): listed by NicheNet v1; predicted
37. Prok1 (Prokineticin-1): listed by NicheNet v1; predicted
38. Prok2 (Prokineticin-2): listed by NicheNet v1; predicted
39. Prss3l: listed by CellChatDB v2; PARs signalling; secreted signaling; KEGG: mmu04080
40. Q4G0C2: listed by OmniPath ligrecextra; stimulation
41. Q792Y8: listed by OmniPath ligrecextra; stimulation
42. Q792Y9: listed by OmniPath ligrecextra; stimulation
43. Q792Z1: listed by OmniPath ligrecextra; stimulation
44. Q9Z1R9: listed by OmniPath ligrecextra; stimulation
45. Qrfp (Orexigenic neuropeptide QRFP): listed by NicheNet v1; predicted
46. Saa1 (Serum amyloid A-1 protein): listed by NicheNet v1; predicted
47. Tac1 (Protachykinin-1): listed by NicheNet v1; predicted
48. Tac2: listed by NicheNet v1; predicted
49. Trh (Pro-thyrotropin-releasing hormone): listed by NicheNet v1; predicted
50. Uts2 (Urotensin-2): listed by NicheNet v1; predicted
51. Uts2b (Urotensin-2B): listed by NicheNet v1; predicted
52. Xcl1 (Lymphotactin): listed by NicheNet v1; predicted